Organism: Homo sapiens
Source: Surfaceome, subclasses

Members (11):
1. ATP13A1, ATP13A2, ATP13A3, ATP13A5, ATP1A1, ATP1A2, ATP1A3, ATP1A4, ATP2B2, ATP2B3, ATP2B4

Category: Active_transporters;P-ATPase